Level of organisation: Molecular
Downstream events: Increased intestinal monitor peptide level
Taxa (evidence): Homo sapiens (high), Mus musculus (high), Rattus norvegicus (high), Macaca fascicularis (high)
Life stages: All life stages (high)
Sex: Mixed (high)

Name: Trypsin inhibition
Key event 1720, AOP-Wiki

Part of:
- Trypsin inhibition leading to pancreatic acinar cell tumors (AOP 316, as molecular initiating event)

How it works:
Trypsin is a digestive enzyme secreted by pancreatic acinar cells that cleaves peptide bonds at the carboxyl end of basic amino acids (lysine and arginine). Acinar cells secrete trypsinogen, the inactive form of trypsin, into the lumen of the duodenum; in turn, trypsinogen is auto-hydrolyzed by enterokinase into β-trypsin, composed of an uncleaved single chain, and α-trypsin, composed of two cleaved chains bound by a disulfide bridge [Santos AMC et al, 2008]. Trypsin is required for the partial hydrolysis of chymotrypsinogen to chymotrypsin, and most pancreatic digestive enzyme precursors are activated by trypsin in the same manner as chymotrypsin in the intestinal lumen.
As part of the defense against trypsin-induced self injury in the pancreas, internal TIs such as the serine protease inhibitor Kazal type 1 (SPINK1 or human pancreatic trypsin inhibitor) and bovine pancreatic TI in the pancreatic juice and α1-antitrypsin in the serum bind tightly to active trypsin [Voet D and Voet JG, 1995].
Secretion of pancreatic digestive enzymes including trypsin is regulated mainly by CCK released from enteroendocrine I cells in the duodenal mucosa of the small intestine [Wang BJ and Cui ZJ, 2007], and CCK release is controlled by multiple mechanisms [Caron J et al, 2017]. One such mechanism is trypsin-mediated negative feedback regulation, in which increased trypsin secretion leads to decreased levels of trypsin-sensitive luminal CCK-releasing factors (LCRFs) in several mammalian species and MP in rodents [Liddle RA, 1995; Miyasaka K and Funakoshi A, 1998].
Therefore, ingestion of RSF containing trypsin inhibitory action or protease inhibitors such as camostat inhibits trypsin activity in the intestinal lumen, which leads to increased luminal levels of the abovementioned trypsin-sensitive peptides and thereby stimulation of CCK release [Green GM and Miyasaka K, 1983; Cuber JC et al, 1990; Miyasaka K et al, 1989; Cuber JC et al, 1990; Komarnytsky S et al, 2011].

How it is measured or detected:
Activity of trypsin inhibitors is measured colorimetrically using mixture of multiple dilutions of samples (TIs), trypsin and its substrate. Standard procedures for measuring TI activities in soy bean products are released as AACCI Method 22-40.01 [AACCI, 2009] and AOCS Method Ba 12-75 [AOCC, 2017]. ISO standard for measuring TI activities is also established as Standard 14902:2001 [ISO, 2012]. The two methods of modified AACC 20-40.01 and ISO 14902 were compared to show that the values obtained by these two methods are not directly comparable [Sueiro S et al, 2015]. Modified standard method is proposed reconsidering the levels of dilutions and volumes, reaction sequence and other factors [Liu K, 2019].

Taxonomic applicability:
Trypsin is a digestive enzyme expressed in many vertebrates, and its molecular weight and isoforms vary among animal species, for example, human cationic and anionic trypsins (trypsins 1 and 2) and mesotrypsin, bovine cationic and anionic trypsins, and rat anionic trypsin and P23 [Chen JM and Claude Férec C, 2013; Fukuoka S and Nyaruhucha CM, 2002]. However, their three-dimensional structures are highly conserved among species [Baird Jr TT, 2013].
The natural substrate for trypsin is generally any peptide that contains Lys or Arg. The active site of trypsin has a specific catalytic triad structure composed of serine, histidine, and aspartate, and the flanking amino acid sequences are entirely conserved [Baird Jr TT and Craik CS, 2013; Baird Jr TT, 2017].
Therefore, TIs show comparable enzymatic inhibition of trypsin molecules among animal species including humans and rats [Savage GP and Morrison SC, 2003].

References:
1. AACCI (2009) American Association of Cereal Chemists. Approved methods of analysis, 11th Ed. Method 22-40.01. Measurement of trypsin inhibitor activity of soy products—spectrophotometric method. First approval Nov 7, 1973; Reapproved Nov 3, 1999. AACC International, St. Paul. doi: 10.1094/AACCIntMethod-22-40.01
2. AOCS (2017) American Oil Chemists’ Society. Official and tentative methods of the American Oil Society, 3rd Ed. Method Ba 12-75. Trypsin inhibitor activity. First approval 1980; Reapproved 2009. American Oil Chemist Society, Champaign
3. Baird Jr TT, Craik CS: Trypsin. Academic Press, Cambridge, Massachusetts (pp)2594-2600,2013
4. Baird Jr TT: Trypsin. Elsevier,2017
5. Caron J, Domenger D, Dhulster P, Ravallec R, Cudennec B: Protein digestion-derived peptides and the peripheral regulation of food intake. Front Endocrinol (Lausanne) 8:85,2017
6. Chen J-M, Claude Férec C: Human trypsins. Academic Press, Cambridge, Massachusetts (pp) 2600-2609,2013
7. Cuber JC, Bernard G, Fushiki T, Bernard C, Yamanishi R, Sugimoto E, Chayvialle JA: Luminal CCK-releasing factors in the isolated vascularly perfused rat duodenojejunum. Am J Physiol 259:G191-197,1990
8. Fukuoka S, Nyaruhucha CM: Expression and functional analysis of rat P23, a gut hormone-inducible isoform of trypsin, reveals its resistance to proteinaceous trypsin inhibitors. Biochim Biophys Acta 1588:106-112,2002
9. Green GM, Miyasaka K: Rat pancreatic response to intestinal infusion of intact and hydrolyzed protein. Am J Physiol 245:G394-8,1983
10. ISO (2012) International Organization for Standardization. Standard 14902:2001. Animal feeding stuffs—determination of trypsin inhibitor activity of soya products. Approved Oct 2001; Reapproved Aug 2012. International Organization for Standardization, Geneva
11. Komarnytsky S, Cook A, Raskin I: Potato protease inhibitors inhibit food intake and increase circulating cholecystokinin levels by a trypsin-dependent mechanism. Int J Obes (Lond) 35:236-243,2011
12. Liddle RA: Regulation of cholecystokinin secretion by intraluminal releasing factors. Am J Physiol 269:G319-27,1995
13. Liu K: Soybean trypsin inhibitor assay: further improvement of the standard method approved and reapproved by American Oil Chemists’ Society and American Association of Cereal Chemists International. J Am Oil Chem Soc 96: 635–645,2019
14. Miyasaka K, Nakamura R, Funakoshi A, Kitani K: Stimulatory effect of monitor peptide and human pancreatic secretory trypsin inhibitor on pancreatic secretion and cholecystokinin release in conscious rats. Pancreas 4:139-144,1989
15. Miyasaka K, Funakoshi A: Luminal feedback regulation, monitor peptide, CCK-releasing peptide, and CCK receptors. Pancreas 16:277-283,1998
16. Santos AMC, de Oliveira JS, Bittar ER, da Silva AL, dos Mares Guia ML, Bemquerer MP, Santoro MM: Improved purification process of β- and α-trypsin isoforms by ion-exchange chromatography. Braz Arch Biol Technol 51: 711-721,2008
17. Savage GP, Morrison SC: Trypsin inhibitors. Elsevier (pp) 5878-5884,2003
18. Sueiro S, Hermida M, González M, Lois A, Rodríguez?Otero JL: A comparison of the ISO and AACC methods for determining the activity of trypsin Inhibitors in soybean meal. J Am Oil Chem Soc 92:1391–1397,2015
19. Voet D, Voet JG: Biochemistry (2nd ed.). John Wiley & Sons (pp) 396-400,1995
20. Wang BJ, Cui ZJ: How does cholecystokinin stimulate exocrine pancreatic secretion? From birds, rodents, to humans.. Am J Physiol Regul Integr Comp Physiol 292:R666-78,2007